undecaprenyl diphosphate synthase
KEGG ortholog K00806
Symbol: uppS
EC: 2.5.1.31

Reactions catalysed
trans,trans-Farnesyl diphosphate + 8 Isopentenyl diphosphate <=> di-trans,poly-cis-Undecaprenyl diphosphate + 8 Diphosphate (R06447)

Pathways
Peptidoglycan biosynthesis (map00550)
Terpenoid backbone biosynthesis (map00900)
Biosynthesis of secondary metabolites (map01110)

Functional classification
KEGG Orthology (KO) > Brite Hierarchies > Protein families: metabolism > Prenyltransferases
Enzymes > 2. Transferases > 2.5  Transferring alkyl or aryl groups, other than methyl groups > 2.5.1  Transferring alkyl or aryl groups, other than methyl groups (only sub-subclass identified to date) > 2.5.1.31  ditrans,polycis-undecaprenyl-diphosphate synthase [(2E,6E)-farnesyl-diphosphate specific]
Prenyltransferases > Terpene biosynthesis > Prenyl diphosphate synthase

Genes in model organisms
Escherichia coli K-12 MG1655: ispU
Bacillus subtilis subsp. subtilis 168: uppS
Pseudomonas aeruginosa PAO1: uppS
Synechocystis sp. PCC 6803: sll0506

Cross-references
COG: COG0020
GO: 0008834

References
Apfel CM et al. Use of genomics to identify bacterial undecaprenyl pyrophosphate synthetase: cloning, expression, and characterization of the essential uppS gene. J Bacteriol 181:483-92 (1999) PMID:9882662
Pan JJ et al. Effect of site-directed mutagenesis of the conserved aspartate and glutamate on E. coli undecaprenyl pyrophosphate synthase catalysis. Biochemistry 39:13856-61 (2000) doi:10.1021/bi001226h
